Relations of Homo sapiens HYAL3 in Recon X, through Pathway Commons
Pathway Commons derived these pairs by rule from the database's reactions. Any PMIDs belong to those reactions, and may not test the pair.

HYAL3 catalyses a step that follows the step catalysed by ACAA2 [PMID 6361812, 8132483, 14598172, 20195903, 20490924]; ACADM [PMID 6361812, 8132483, 14598172, 20195903, 20490924]; ACSM1 [PMID 3297476, 6361812, 8132483, 11470804, 14598172]; BBOX1 [PMID 6361812, 8132483, 9753662, 14598172]; CPT1A [PMID 44, 3955080, 6361812, 7551818, 7977144, 8132483 and 31 more]; CPT1B [PMID 44, 3955080, 6361812, 7551818, 7977144, 8132483 and 31 more]; CPT1C [PMID 44, 3955080, 6361812, 7551818, 7977144, 8132483 and 31 more]; CPT2 [PMID 44, 3955080, 6361812, 7551818, 7977144, 8132483 and 31 more]; ECHS1 [PMID 6361812, 8132483, 14598172, 20195903, 20490924]; HADH [PMID 6361812, 8132483, 14598172, 20195903, 20490924]; IDH1 [PMID 1735445, 1988962, 2355017, 6361812, 7892212, 8132483 and 1 more]; IDH2 [PMID 1735445, 1988962, 2355017, 6361812, 7892212, 8132483 and 1 more]; SLC22A5 [PMID 6361812, 8132483, 9933568, 12827517, 12883891, 14598172]; SLC25A20 [PMID 6361812, 8132483, 14598172].
HYAL3 catalyses a step that precedes the step catalysed by CPT1A [PMID 6361812, 8132483, 14598172, 18175080, 20591710]; CPT1B [PMID 6361812, 8132483, 14598172, 18175080, 20591710]; CPT1C [PMID 6361812, 8132483, 14598172, 18175080, 20591710]; CPT2 [PMID 6361812, 8132483, 14598172, 18175080, 20591710]; CRAT [PMID 3759988, 6361812, 8132483, 11257506, 14598172]; SLC25A20 [PMID 6361812, 8132483, 14598172]; SPR [PMID 1735445, 1988962, 2355017, 6361812, 7892212, 8132483 and 1 more].
HYAL3 controls transport of the chemical (R)-carnitine [PMID 6361812, 8132483, 14598172]; butyryl-CoA(4-) [PMID 6361812, 8132483, 14598172].